Candidate Homo sapiens genes, from OCR of the figure and alias matching: VEGFD, VEGFC, MMP9, VEGFA, PGF, VEGFB

Caption: The schematic presentation of proposed mechanism of H pylori promote gastric epithelial cells invasion.
Paper: Helicobacter pylori promote gastric cancer cells invasion through a NF-kB and COX-2-mediated pathway. Chun-Ying Wu, et al. World J Gastroenterol. 2005 Jun 7;11(21):3197-3203. PMC4316048, Figure 6
Pathway figure: The schematic presentation of proposed mechanism of H pylori promote gastric epithelial cells invasion
